Reaction catalysed:
- paromamine + O2 = 6'-oxoparomamine + H2O2
Rhea reactions: paromamine + O2 = 6'-oxoparomamine + H2O2 (RHEA:34035)
Cofactors recorded on its proteins: FAD (1)
Pathways recorded on its proteins:
- Antibiotic biosynthesis; neomycin biosynthesis (1)

Swiss-Prot proteins (1 in 1 organisms):
- Streptomyces fradiae (Streptomyces roseoflavus): neoG (Q53U15)

This is EC 1.1.3.43, paromamine 6'-oxidase.
Class: Oxidoreductases (EC 1.-.-.-) > Acting on the CH-OH group of donors (EC 1.1.-.-) > With oxygen as acceptor (EC 1.1.3.-)
Comments:
- Involved in the biosynthetic pathways of several clinically important aminocyclitol antibiotics, including kanamycin, butirosin, neomycin and ribostamycin.
- Works in combination with EC 2.6.1.93 to replace the 6-hydroxy group of paromamine with an amino group.
- The enzyme from the bacterium Streptomyces fradiae also catalyzes EC 1.1.3.44.
